Organism: Aliivibrio fischeri (strain ATCC 700601 / ES114) (Vibrio fischeri)

Sub-pathway: glycolate from 2-phosphoglycolate
Step 1 of 1: Phosphoglycolate phosphatase, gene VF_2287, UniProt Q5E2G4, EC 3.1.3.18
  2-phosphoglycolate + H2O = glycolate + phosphate [RHEA:14369]
  Cofactors: Mg(2+)
  Function: Specifically catalyzes the dephosphorylation of 2-phosphoglycolate. Is involved in the dissimilation of the intracellular 2-phosphoglycolate formed during the DNA repair of 3'-phosphoglycolate ends, a major class of DNA lesions induced by oxidative stress.
  Evidence for the pathway: by sequence model

Pathway: glycolate biosynthesis (organic acid metabolism) in Aliivibrio fischeri (strain ATCC 700601 / ES114) (Vibrio fischeri).
